Organism: Pseudomonas aeruginosa PAO1
Location: Cytoplasmic
Specific function: electron carrier activity

Protein: hypothetical protein (PA5401)